Reaction: H(+) + (15S)-hydroperoxy-(5Z,8Z,11Z,13E)-eicosatetraenoate = 11H-14,15-EETA
Mass and charge balanced.
Compounds:
- H(+) (MNXM1; mnx:PROTON), H, charge 1, SMILES [H+]
- (15S)-hydroperoxy-(5Z,8Z,11Z,13E)-eicosatetraenoate (MNXM730447; chebi:57446), C20H31O4, charge -1, SMILES CCCCC[C@@H](/C=C/C=C\C/C=C\C/C=C\CCCC(=O)[O-])OO
- 11H-14,15-EETA (MNXM6632; chebi:34137), C20H32O4, charge 0, SMILES CCCCCC1OC1/C=C/C(O)C/C=C\C/C=C\CCCC(=O)O

The same reaction in each source database:
- KEGG: 15(S)-HPETE <=> 11H-14,15-EETA
- ModelSEED: 15(S)-HPETE = 11H-14,15-EETA
- VMH: 11-Hydroxy-14,15-Epoxy-5Z,8Z,12E-Eicosatrienoic Acid => 15(S)-HPETE(1-)

Names: R07043; unspecific monooxygenase
EC numbers: 1.14.14.1 (unspecific monooxygenase)
Source identifiers: KEGG R07043, ModelSEED rxn04849, VMH HMR_0993
MetaNetX MNXR110753
